Pathway: lipopolysaccharide biosynthesis
Organism: Methylorubrum extorquens (strain CM4 / NCIMB 13688) (Methylobacterium extorquens)

Class: Bacterial outer membrane biogenesis

Member: 3-deoxy-manno-octulosonate cytidylyltransferase, gene kdsB (Mchl_0385), UniProt B7L043, EC 2.7.7.38
  3-deoxy-alpha-D-manno-oct-2-ulosonate + CTP = CMP-3-deoxy-beta-D-manno-octulosonate + diphosphate [RHEA:23448]
  Location: Cytoplasm
  Evidence for the pathway: by sequence model
